ammonium ferric sulfate
Gallus gallus, Comparative Toxicogenomics Database, MeSH C049467

Interactions in context:
- ammonium ferric sulfate promotes the reaction [Glutethimide results in increased expression of HMOX1 protein] (PMID 2759551)

Effects on cell and tissue processes:
- ammonium ferric sulfate promotes the reaction [Glutethimide results in increased porphyrin-containing compound biosynthetic process], in Hepatocytes, Cells, Cultured (PMID 2759551)
- ammonium ferric sulfate promotes the reaction [[Glutethimide results in increased porphyrin-containing compound biosynthetic process] which results in increased abundance of Uroporphyrins], in Hepatocytes, Cells, Cultured (PMID 2759551)
